MNXR204345: reaction in the MetaNetX namespace

Reaction: 3-hydroxy tetradecenoyl-7-coa (MNXM1560281) [side 1] = 3-hydroxy tetradecenoyl-7-coa (MNXM1560281) [side 2]
Mass and charge balanced. Transport between compartments.

The same reaction in each source database:
- VMH C141ACBP: 3-hydroxy tetradecenoyl-7-coa [mitochondrion] => 3-hydroxy tetradecenoyl-7-coa [cytosol]
